L-4F peptide
Homo sapiens, Comparative Toxicogenomics Database, MeSH C472885

L-4F peptide results in increased degradation of protein:
- HIF1A (PMID 22537771)

Interactions in context:
- L-4F peptide inhibits the reaction [cobaltous chloride results in increased expression of ALDOA mRNA] (PMID 22537771)
- L-4F peptide inhibits the reaction [INS protein results in increased expression of ALDOA mRNA] (PMID 22537771)
- benzyloxycarbonylleucyl-leucyl-leucine aldehyde inhibits the reaction [L-4F peptide inhibits the reaction [INS protein results in increased expression of HIF1A protein]] (PMID 22537771)
- L-4F peptide inhibits the reaction [cobaltous chloride results in increased expression of HIF1A protein] (PMID 22537771)
- L-4F peptide inhibits the reaction [INS protein results in increased expression of HIF1A protein] (PMID 22537771)
- L-4F peptide inhibits the reaction [lysophosphatidic acid results in increased expression of HIF1A protein] (PMID 22537771)
- L-4F peptide inhibits the reaction [Oxygen deficiency results in increased expression of HIF1A protein] (PMID 22537771)
- L-4F peptide promotes the reaction [[Cycloheximide co-treated with cobaltous chloride] results in decreased expression of HIF1A protein] (PMID 22537771)
- L-4F peptide promotes the reaction [[Cycloheximide co-treated with INS protein] results in decreased expression of HIF1A protein] (PMID 22537771)
- L-4F peptide inhibits the reaction [INS protein results in increased expression of SLC2A1 mRNA] (PMID 22537771)
- L-4F peptide inhibits the reaction [INS protein results in increased expression of VEGFA mRNA] (PMID 22537771)
- L-4F peptide inhibits the reaction [INS protein results in increased phosphorylation of RPS6KB1 protein] (PMID 22537771)
- L-4F peptide inhibits the reaction [cobaltous chloride results in increased expression of SLC2A1 mRNA] (PMID 22537771)
- L-4F peptide inhibits the reaction [cobaltous chloride results in increased expression of VEGFA mRNA] (PMID 22537771)

Effects on cell and tissue processes:
- L-4F peptide inhibits the reaction [INS protein results in increased positive regulation of ERK1 and ERK2 cascade], in Ovary, Cell Line, Tumor (PMID 22537771)
- L-4F peptide inhibits the reaction [cobaltous chloride results in increased positive regulation of reactive oxygen species biosynthetic process], in Ovary, Cell Line, Tumor (PMID 22537771)
- L-4F peptide inhibits the reaction [INS protein results in increased positive regulation of reactive oxygen species biosynthetic process], in Ovary, Cell Line, Tumor (PMID 22537771)
